Reaction: H+ + NADPH + D-Mannose <-> NADP+ + Mannitol (SABIO-RK)

Candida intermedia: aldehyde reductase (EC 1.1.1.21). Source: Multiple forms of xylose reductase in Candida intermedia: comparison of their functional properties using quantitative structure-activity relationships, steady-state kinetic analysis, and pH studies (PMID 14690376).
  - D-Mannose + NADPH + H+ => Mannitol + NADP+; kcat/Km(D-Mannose) 9.2e+04 M^-1 s^-1, concentration(NADPH) 0.00022 M
Cryptococcus flavus: aldehyde reductase (EC 1.1.1.21).
  - H+ + D-Mannose + NADPH => Mannitol + NADP+; rate law Michaelis-Menten; recombinant; pH 7, 25 °C; kcat 8.4 s^-1, concentration(NADPH) 0.00022 M, Km(D-Mannose) 3.4e-05 M, kcat/Km(D-Mannose) 2.5e+05 M^-1 s^-1
Oryctolagus cuniculus: aldehyde reductase (EC 1.1.1.21), AKR1B1 (P15122). Source: Effects of elevated glucose concentrations on the metabolism of the aortic wall (PMID 4640951).
  - NADPH + H+ + D-Mannose => Mannitol + NADP+; tissue aorta; pH 6.2, 30 °C; concentration(NADPH) 0.0001 M, Km(D-Mannose) 0.35 M